5-chloromaleylacetate (cpd22748) in ModelSEED biochemistry

formula C6H3ClO5, charge -2, mass 192.0; SMILES O=C([O-])/C=C\C(=O)C(Cl)C(=O)[O-]; InChIKey SCSZJXOTAAUHEL-UPHRSURJSA-L

MetaCyc CPD-10634

Formed in:
- H2O + 5-chloro-4-carboxymethylene-but-2-en-4-olide => H+ + 5-chloromaleylacetate (rxn25913)
- NADH + 2,5-Dichloro-4-oxohex-2-enedioate <=> NAD + Cl- + 5-chloromaleylacetate (rxn25914)
- 2,5-dichloro-3-oxoadipate <=> H+ + Cl- + 5-chloromaleylacetate (rxn42409)
- NAD-P-OR-NOP + 5-chloro-3-oxoadipate <=> H+ + 5-chloromaleylacetate + NADH-P-OR-NOP (rxn43289)
- (2Z,4Z)-2-chloro-3-hydroxyhexa-2,4-dienedioate <=> 5-chloromaleylacetate (rxn45272)
Consumed in:
- NADH + 5-chloromaleylacetate <=> NAD + Cl- + Maleylacetate (rxn25911)